Pathway figure: IRF9 signaling via the JAK–STAT pathway and antagonism by viral proteins
Paper: Interferon Regulatory Factor 9 Structure and Regulation. Alvin Paul, et al. Front Immunol. 2018;9:1831. PMC6095977, F1
Possible Homo sapiens genes, matched automatically to the figure's text: IFNAR1, IFNAR2, JAK1, TYK2, STAT2, STAT1, IRF9, TK2

Caption: IRF9 signaling via the JAK–STAT pathway and antagonism by viral proteins. Recognition of IFN-α/β by IFNAR2 will trigger heterodimerization to IFNAR1, resulting in autophosphorylation of TYK2. Activated TYK2 then phosphorylates the adjacent JAK1. STAT2 recruited by activated IFNAR2 will be phosphorylated by JAK1, thus allowing docking of STAT1 that in turn gets phosphorylated. The phosphorylated STAT1–STAT2 heterodimer then dissociates from the IFNARs and forms the ISGF3 complex with IRF9. ISGF3 complex is then translocated into the nucleus and bind to the ISRE promoter sequence to initiate the transcription of ISGs. IRF9 has been shown to associate with STAT2 and shuttles between the cytoplasm and nucleus. Also annotated are the viral antagonisms directed toward IRF9. HPV16 E7, ReoV T1L μ2, and PBocaV NP1 binds to IRF9 and therefore prevents the formation of ISGF3 complex. Meanwhile, SVV ORF63 directs the proteasomal degradation of IRF9. Abbreviations: HPV16 E7, human papillomavirus 16 E7; SVV ORF63, simian varicella virus ORF63; ReoV T1L μ2, reovirus T1L μ2; PBocaV NP1, porcine bocavirus NP1; IRF9, interferon regulatory factor 9; IFNAR, IFN alpha receptor; TYK2, tyrosine kinase 2; JAK-STAT, Janus kinase–signal transducer and activator of transcription; ISGF3, interferon-stimulated gene factor 3; ISGs, interferon-stimulated genes; ISRE, interferon-stimulated response element.
